Organism: Homo sapiens
Source: CORUM
Cell line: HEK293T cell line
Purification: coimmunoprecipitation; mass spectrometry studies of complexes
Reference: PMID 30598479

Subunits (5):
- TIMM17B (translocase of inner mitochondrial membrane 17B): Mitochondrial import inner membrane translocase subunit Tim17-B
- TIMM50 (translocase of inner mitochondrial membrane 50): Mitochondrial import inner membrane translocase subunit TIM50
- TIMM21 (translocase of inner mitochondrial membrane 21): Mitochondrial import inner membrane translocase subunit Tim21
- ROMO1 (reactive oxygen species modulator 1): Reactive oxygen species modulator 1
- TIMM23 (translocase of inner mitochondrial membrane 23): Mitochondrial import inner membrane translocase subunit Tim23

Complex: TIM23(sort) complex (ROMO1, TIMM17B, TIMM21, TIMM23, TIMM50), mitochondrial
Expected subunits of the TIM23 complex such as TIM17A, TIM17B, and TIM44 with TIM23, TIM21, and TIM50 were identified. Additionally, in all analyses, a protein named ROMO1 (ROS modulator 1) was identified. ROMO1 participates in coupling TIM21 to the TIM23 complex. Human TIM21 associates with the TIM23 complex but is dispensable for protein import. In addition, it is a constituent of the MITRAC complex, which represents an assembly intermediate of cytochrome c oxidase. ROMO1 as a translocase constituent with an exceptionally short half-life.
Synonyms: TIM23 subcomplex
Functions: mitochondrion; mitochondrial inner membrane; TIM23 mitochondrial import inner membrane translocase complex; protein targeting to mitochondrion; mitochondrial transport; protein transport
